7-Carboxy-3-hydroxy-4-methyl-5-oxoheptanoyl-CoA <=> 7-Carboxy-4-methyl-3,5-dioxoheptanoyl-CoA
KEGG reaction R13486

Equation:
7-Carboxy-3-hydroxy-4-methyl-5-oxoheptanoyl-CoA <=> 7-Carboxy-4-methyl-3,5-dioxoheptanoyl-CoA

Compounds:
* 7-Carboxy-3-hydroxy-4-methyl-5-oxoheptanoyl-CoA (C23024, C30H48N7O21P3S)
* 7-Carboxy-4-methyl-3,5-dioxoheptanoyl-CoA (C23025, C30H46N7O21P3S)
